Ligand: CID-078
Type: peptide

Targets:
cyclin A1 [CCNA1] (inhibitor, binding; human)
cyclin B1 [CCNB1] (inhibitor, binding; human)